# SDC2
Organism: Homo sapiens
Protein name: Syndecan-2

Ligands in cell-cell communication lists:
1. FGF2 (Fibroblast growth factor 2): listed by Baccin 2019 (via LIANA), CellTalkDB, Cellinker (via LIANA), ConnectomeDB2025, EMBRACE (via LIANA), ICELLNET v2, LIANA consensus, LRdb, NicheNet v1, NicheNet v2, OmniPath ligrecextra, Ramilowski 2015, Raredon 2019, connectomeDB2020, iTALK; Cell adhesion; secreted ligand; literature supported; stimulation; growth factor; FGF; PMID 8609172, 8621465, 11015614, 16982797, 7524669, 20382221
2. FN1 (Fibronectin): listed by Baccin 2019 (via LIANA), CellTalkDB, Cellinker (via LIANA), ConnectomeDB2025, EMBRACE (via LIANA), HPMR (via LIANA), LIANA consensus, LRdb, NicheNet v1, NicheNet v2, OmniPath ligrecextra, Ramilowski 2015, Raredon 2019, connectomeDB2020, iTALK; secreted ligand; inferred from the human pair; literature supported; stimulation; Fibronectin; PMID 10772816
3. PF4 (Platelet factor 4): listed by Baccin 2019 (via LIANA), CellTalkDB, Cellinker (via LIANA), ConnectomeDB2025, EMBRACE (via LIANA), LIANA consensus, LRdb, NicheNet v1, NicheNet v2, OmniPath ligrecextra, Ramilowski 2015, connectomeDB2020, iTALK; secreted ligand; literature supported; predicted; PMID 7524669
4. TGFB1 (Transforming growth factor beta-1 proprotein): listed by Baccin 2019 (via LIANA), CellTalkDB, Cellinker (via LIANA), ConnectomeDB2025, EMBRACE (via LIANA), LIANA consensus, LRdb, NicheNet v1, NicheNet v2, OmniPath ligrecextra, Ramilowski 2015, connectomeDB2020, iTALK; secreted ligand; inferred from the human pair; literature supported; predicted; growth factor; PMID 14976204
5. TNFSF13 (Tumor necrosis factor ligand superfamily member 13): listed by Baccin 2019 (via LIANA), CellTalkDB, Cellinker (via LIANA), EMBRACE (via LIANA), ICELLNET v2, LIANA consensus, LRdb, NicheNet v1, NicheNet v2, OmniPath ligrecextra, Ramilowski 2015, connectomeDB2020, iTALK; plasma membrane; secreted ligand; literature supported; predicted; PMID 15846369
6. CSF2 (Granulocyte-macrophage colony-stimulating factor): listed by Baccin 2019 (via LIANA), CellTalkDB, Cellinker (via LIANA), ConnectomeDB2025, LIANA consensus, LRdb, NicheNet v1, NicheNet v2, OmniPath ligrecextra, Ramilowski 2015, connectomeDB2020, iTALK; secreted ligand; literature supported; predicted; PMID 10734053
7. HGF (Hepatocyte growth factor): listed by Baccin 2019 (via LIANA), CellTalkDB, Cellinker (via LIANA), EMBRACE (via LIANA), LIANA consensus, LRdb, NicheNet v1, NicheNet v2, OmniPath ligrecextra, Ramilowski 2015, connectomeDB2020, iTALK; secreted ligand; literature supported; predicted; growth factor; PMID 8157651
8. LAMA3 (Laminin subunit alpha-3): listed by Baccin 2019 (via LIANA), CellTalkDB, Cellinker (via LIANA), ConnectomeDB2025, EMBRACE (via LIANA), LIANA consensus, LRdb, NicheNet v2, OmniPath ligrecextra, Ramilowski 2015, connectomeDB2020, iTALK; secreted ligand; literature supported; PMID 11373281
9. SERPINC1 (Antithrombin-III): listed by Baccin 2019 (via LIANA), CellTalkDB, Cellinker (via LIANA), EMBRACE (via LIANA), LRdb, NicheNet v1, NicheNet v2, OmniPath ligrecextra, Ramilowski 2015, connectomeDB2020, iTALK; secreted ligand; literature supported; predicted; PMID 1315572
10. MMP2 (72 kDa type IV collagenase): listed by Baccin 2019 (via LIANA), CellTalkDB, Cellinker (via LIANA), EMBRACE (via LIANA), LRdb, NicheNet v2, OmniPath ligrecextra, Ramilowski 2015, connectomeDB2020, iTALK; secreted ligand; literature supported; PMID 17623663
11. KNG1 (Kininogen-1): listed by Baccin 2019 (via LIANA), CellTalkDB, LIANA consensus, LRdb, NicheNet v1, NicheNet v2, OmniPath ligrecextra, Ramilowski 2015, iTALK; putative; predicted; PMID 32196115, 10843988
12. CXCL8 (Interleukin-8): listed by CellTalkDB, Cellinker (via LIANA), ConnectomeDB2025, ICELLNET v2, LIANA consensus, NicheNet v2, OmniPath ligrecextra, connectomeDB2020; Cell adhesion; secreted ligand; PMID 14527339
13. LAMA1 (Laminin subunit alpha-1): listed by CellTalkDB, EMBRACE (via LIANA), LIANA consensus, LRdb, NicheNet v1, OmniPath ligrecextra, Ramilowski 2015, iTALK; putative; predicted; PMID 32196115
14. ANOS1 (Anosmin-1): listed by CellTalkDB, Cellinker (via LIANA), LIANA consensus, LRdb, NicheNet v2, OmniPath ligrecextra, connectomeDB2020; secreted ligand; PMID 26198319, 32196115, 8832397
15. APOC3 (Apolipoprotein C-III): listed by CellTalkDB, LIANA consensus, LRdb, NicheNet v2, OmniPath ligrecextra, Ramilowski 2015, iTALK; putative; PMID 27400128
16. ANGPTL4 (Angiopoietin-related protein 4): listed by CellChatDB (via LIANA), CellChatDB v2, Cellinker (via LIANA), ConnectomeDB2025, LIANA consensus, NicheNet v2; ANGPTL signalling; secreted signaling; inferred from the human pair; PMID 29017031
17. HRAS (GTPase HRas): listed by CellTalkDB, EMBRACE (via LIANA), LRdb, OmniPath ligrecextra, Ramilowski 2015, iTALK; putative; stimulation; PMID 32196115, 15752734, 16997272
18. PTN (Pleiotrophin): listed by CellChatDB (via LIANA), CellChatDB v2, Cellinker (via LIANA), ConnectomeDB2025, LIANA consensus, NicheNet v2; PTN signalling; secreted signaling; PMID 28356350, 25620911, 39285301
19. MDK (Midkine): listed by CellChatDB (via LIANA), CellChatDB v2, Cellinker (via LIANA), LIANA consensus, NicheNet v2; MK signalling; secreted signaling; PMID 28356350
20. APOE (Apolipoprotein E): listed by CellTalkDB, LIANA consensus, NicheNet v1; predicted; PMID 15583000
21. IL8: listed by LRdb, Ramilowski 2015, iTALK; literature supported; cytokine; PMID 14527339
22. FGF1 (Fibroblast growth factor 1): listed by ConnectomeDB2025, NicheNet v1; predicted; PMID 7524669
23. KAL1: listed by Ramilowski 2015, iTALK; literature supported
24. APOB (Apolipoprotein B-100): listed by NicheNet v1; predicted
25. EFNB1 (Ephrin-B1): listed by NicheNet v1; predicted
26. EFNB2 (Ephrin-B2): listed by NicheNet v1; predicted
27. EFNB3 (Ephrin-B3): listed by NicheNet v1; predicted
28. HRG (Histidine-rich glycoprotein): listed by ConnectomeDB2025; PMID 7524669
29. LAMB1 (Laminin subunit beta-1): listed by NicheNet v1; predicted
30. PF4V1 (Platelet factor 4 variant): listed by OmniPath ligrecextra; PMID 7524669
31. PTPRJ (Receptor-type tyrosine-protein phosphatase eta): listed by Baccin 2019 (via LIANA); most lists have ligand and receptor the other way round
32. SERPINA1 (Alpha-1-antitrypsin): listed by NicheNet v1; predicted
33. TF (Serotransferrin): listed by NicheNet v1; predicted
34. VTN (Vitronectin): listed by NicheNet v1; predicted